Methionine metabolism in an organism that the file does not name
Subsystem of OptFlux repository model iVW583, a genome-scale metabolic model of an organism that the file does not name. It holds 9 reactions and 7 genes.

- H2S + OAHSER -> AC + HCYS in the cytoplasm. cystathionine gamma-synthase (EC 2.5.1.49), encoded by Contig1075.orf1.
- HCYS + MTHF <-> MET + THF in the cytoplasm. methionine synthase (EC 2.1.1.13), encoded by Contig1344.orf1.
- ATP + MET -> PI + PPI + SAM in the cytoplasm. methionine adenosyltransferase (EC 2.5.1.6), encoded by G_0019.
- H2S + OAHSER -> AC + HCYS in the cytoplasm. cystathionine gamma-synthase (EC 2.5.1.49), encoded by Contig1553.orf4.
- H2S + OAHSER -> AC + HCYS in the cytoplasm. cystathionine gamma-synthase (EC 2.5.1.49), encoded by Contig1854.orf5.
- LLCT -> HCYS + NH3 + PYR in the cytoplasm. cystathionine beta-lyase (EC 4.4.1.8), encoded by Contig1553.orf4.
- LLCT -> HCYS + NH3 + PYR in the cytoplasm. cystathionine beta-lyase (EC 4.4.1.8), encoded by Contig1854.orf5.
- SAH -> ADN + HCYS in the cytoplasm. adenosylhomocysteinase (EC 3.3.1.1), encoded by Contig1394.orf1.
- SAH -> ADN + HCYS in the cytoplasm. adenosylhomocysteinase (EC 3.3.1.1), encoded by Contig1614.orf4.

Genes: Contig1075.orf1, Contig1553.orf4, Contig1854.orf5, Contig1344.orf1, Contig1394.orf1, Contig1614.orf4, G_0019